MAP3K
Homo sapiens, iPTMnet

Substrates (phosphorylation sites) (2):
- MAP2K4 (mitogen-activated protein kinase kinase 4): S257 (UniProt); T261 (UniProt); PMID 19369195, 9003778
- MAP2K6 (mitogen-activated protein kinase kinase 6): S207 (UniProt); T211 (UniProt); PMID 16728640
